Source: MetaCyc pathway diagram

Processes:
1. (-)-epigallocatechin + 2 NADP+ => 2 NADPH + 3 H+ + delphinidin
2. 2 NADP+ + (-)-epiafzelechin => pelargonidin + 2 NADPH + 3 H+
3. (-)-epicatechin + 2 NADP+ => 3 H+ + 2 NADPH + cyanidin

This is the pathway 2,3-cis-flavanols biosynthesis

Identifier: PWY-6035
